GntR regulon
Staphylococcus saprophyticus subsp. saprophyticus ATCC 15305, RegPrecise 3

Biological process: Gluconate utilization
Effector: Gluconate
Regulator family: GntR/Others
Regulator locus tag: SSP0410
Regulog: GntR - Staphylococcaceae
Regulator type: Transcription factor
Regulation mode: repressor
Size: 3 genes in 1 operons
Method: comparative genomics reconstruction; positions are relative to the first gene's start codon

Regulated operons:
Operon gntR-gntK-gntP
  Site: ATACTTGTATACAAGTAT at -46 (score 7.1)
  gntR (SSP0410): gluconate operon transcriptional repressor
  gntK (SSP0411): gluconokinase
  gntP (SSP0412): gluconate permease
